enabled by SIS1 Scer
GO-CAM causal activity model. Organism: Saccharomyces cerevisiae S288C.
Gene products: SIS1

Activities:
1. misfolded protein binding, enabled by SIS1 [PMID 33293525]
   occurs in: cytosol [PMID 33293525]
   part of: detection of misfolded protein (part of cellular response to heat) [PMID 33293525]